Reactions and enzymes of one metabolic pathway
1. D-glucarate = 5-dehydro-4-deoxy-D-glucarate + H2O
   enzyme: glucarate dehydratase (EC 4.2.1.40) [Escherichia coli K-12 gudD; Bacillus subtilis subsp. subtilis str. 168 gudD]
   note: natural substrates
   ids: KEGG R02752; MetaCyc GLUCARDEHYDRA-RXN; SABIO-RK 2632; BRENDA BR3394
2. 5-Dehydro-4-deoxy-D-glucarate = 2,5-dioxopentanoate + H2O + CO2
   enzyme: 5-dehydro-4-deoxyglucarate dehydratase (EC 4.2.1.41) [Bacillus subtilis subsp. subtilis str. 168 ycbC]
   note: natural substrates
   ids: KEGG R02279; MetaCyc 4.2.1.41-RXN; SABIO-RK 2244; BRENDA BR420
3. 2,5-dioxopentanoate + NADP+ + H2O = 2-oxoglutarate + NADPH + H+
   enzyme: succinate-semialdehyde dehydrogenase [NAD(P)+] (EC 1.2.1.16) [Saccharomyces cerevisiae S288C UGA2; Escherichia coli K-12 sad]; succinate-semialdehyde dehydrogenase (NAD+) (EC 1.2.1.24) [Homo sapiens ALDH2, ALDH5A1; Mus musculus Aldh2, Aldh5a1; Escherichia coli K-12 puuC; Arabidopsis thaliana ALDH5F1]; 2,5-dioxovalerate dehydrogenase (EC 1.2.1.26) [Bacillus subtilis subsp. subtilis str. 168 gucD]; aldehyde dehydrogenase (NAD+) (EC 1.2.1.3) [Homo sapiens ALDH1A1, ALDH1B1, ALDH3A2, ALDH3B2, ALDH7A1, ALDH9A1, ALDH2; Mus musculus Aldh1a1, Aldh1a7, Aldh1b1, Aldh3a2, Aldh3b2, Aldh3b3, Aldh7a1, Aldh9a1, Aldh2; Saccharomyces cerevisiae S288C ALD2, ALD3, HFD1; Arabidopsis thaliana ALDH22A1, ALDH2B4, ALDH2B7, ALDH2C4, ALDH3F1, ALDH3H1, ALDH3I1, ALDH7B4; Bacillus subtilis subsp. subtilis str. 168 ywdH, aldX, dhaS, aldY]
   note: natural substrates
   ids: KEGG R00264; MetaCyc 25-DIOXOVALERATE-DEHYDROGENASE-RXN,RXN-8775; SABIO-RK 769; BRENDA BR29396
Gene names in square brackets are Swiss-Prot proteins with that EC number.

Pathway: D-glucarate degradation II (MetaCyc pathway; reactions matched in BKMS-react)